Organism: Homo sapiens
Source: UniProt tissue, tissue

Members (2):
EIF1AD, PLEKHM1

Category: Breast carcinoma cell line MCF-7